Adenosine deaminase (ADA, UniProt P00813)

Organism: Homo sapiens
Cofactors: Zinc (II) ion
EC: 3.5.4.4

Reactions catalysed
Adenosine + Water => Inosine + Ammonia
Deoxyadenosine + Water <=> Deoxyinosine + Ammonia

Function
Catalyzes the hydrolytic deamination of adenosine and 2-deoxyadenosine. Plays an important role in purine metabolism and in adenosine homeostasis. Modulates signaling by extracellular adenosine, and so contributes indirectly to cellular signaling events. Acts as a positive regulator of T-cell coactivation, by binding DPP4. Its interaction with DPP4 regulates lymphocyte-epithelial cell adhesion.